MNXR115444: dipeptidyl-peptidase I

Reaction: a dipeptidyl-peptidase I substrate + H2O = 2 H(+) + C-terminal proteinogenic amino-acid residue + a dipeptide
Mass and charge balanced.
Compounds:
- a dipeptidyl-peptidase I substrate (MNXM1089729; metacycM:Dipeptidyl-Peptidase-I-Substrates), C6H8N3O4*4, charge 1, SMILES [*]OC(=O)[C@H]([*])NC(=O)[C@H]([*])NC(=O)[C@H]([*])[NH3+]
- H2O (WATER; mnx:WATER), H2O, charge 0, SMILES [H]O[H]
- H(+) (MNXM1; mnx:PROTON), H, charge 1, SMILES [H+]
- C-terminal proteinogenic amino-acid residue (MNXM729060; chebi:90782), C2H2NO2*2, charge -1, SMILES [*]N[C@@H]([*])C(=O)[O-]
- a dipeptide (MNXM729062; metacycM:DIPEPTIDES), C4H6N2O3*2, charge 0, SMILES [*]C([NH3+])C(=O)NC([*])C(=O)[O-]
EC numbers: 3.4.14.1 (dipeptidyl-peptidase I)

The same reaction in each source database:
- MetaCyc 3.4.14.1-RXN: a dipeptidyl-peptidase I substrate + H2O => a dipeptide + a peptide + 2 H+
